Automatic matches of the figure's words to Homo sapiens gene names (unchecked): GSK3B, APC, CTNNB1, RHO, DAAM1
Automatic matches of the figure's words to Mus musculus gene names (unchecked): Apc, Ctnnb1, Rho, Daam1

Caption: Wnts are a family of secreted, lipid-modified proteins that bind to Frizzled receptors to activate signaling cascades. The Wnt pathway can be divided into three classes: Wnt/β-catenin signaling, Wnt/PCP signaling, and Wnt/Ca signaling
Paper: The functional roles of the circRNA/Wnt axis in cancer. Chen Xue, et al. Mol Cancer. 2022;21:108. PMC9074313, F1
Pathway figure: Functional roles of the circRNA/Wnt axis in cancer
